Target: CARM1
Organism: Homo sapiens
Identifier: Q86X55
Protein name: Histone-arginine methyltransferase CARM1

Regulation collected from pathway and interaction resources:
NCOA1 (Nuclear receptor coactivator 1) activates CARM1 [HINT, HPRD, KEGG; PMID 16923966, 18511550, 10381882]
CSNK1A1 (Casein kinase I isoform alpha) inhibits CARM1 [SPIKE; PMID 19118383]
MAPK12 (Mitogen-activated protein kinase 12) inhibits CARM1 [SIGNOR; PMID 29681515]
PRKACA (cAMP-dependent protein kinase catalytic subunit alpha) activates CARM1 [KEGG, PhosphoSite; PMID 20360387]
Signalling regulators without a cited paper, each activates CARM1: MAPK14, MAPK8, RPS6KB1, SRC [KEGG]
TP53 (Cellular tumor antigen p53) induces transcription of CARM1 [ARACNe-GTEx, ExTRI, TRRUST, DoRothEA confidence D; PMID 15186775, 20462455, 21191649]
NFKB1 complex induces transcription of CARM1 [ExTRI, TRRUST; PMID 19769987, 20462455]
NFKB1+NFKB2 complex induces transcription of CARM1 [ExTRI, TRRUST; PMID 19769987, 20462455]
NFKB1+REL complex induces transcription of CARM1 [ExTRI, TRRUST; PMID 19769987, 20462455]
NFKB1+RELA complex induces transcription of CARM1 [ExTRI, TRRUST; PMID 19769987, 20462455]
NFKB1+RELB complex induces transcription of CARM1 [ExTRI, TRRUST; PMID 19769987, 20462455]
NFKB2 complex induces transcription of CARM1 [ExTRI, TRRUST; PMID 19769987, 20462455]
NFKB2+REL complex induces transcription of CARM1 [ExTRI, TRRUST; PMID 19769987, 20462455]
NFKB2+RELA complex induces transcription of CARM1 [ExTRI, TRRUST; PMID 19769987, 20462455]
NFKB2+RELB complex induces transcription of CARM1 [ExTRI, TRRUST; PMID 19769987, 20462455]
REL complex induces transcription of CARM1 [ExTRI, TRRUST; PMID 19769987, 20462455]
RELA (Transcription factor p65) induces transcription of CARM1 [ExTRI, TRRUST, DoRothEA confidence D; PMID 16497732, 20462455]
RELA complex induces transcription of CARM1 [ExTRI, TRRUST; PMID 19769987, 20462455]
RELA+RELB complex induces transcription of CARM1 [ExTRI, TRRUST; PMID 19769987, 20462455]
RELB complex induces transcription of CARM1 [ExTRI, TRRUST; PMID 19769987, 20462455]
REL+RELA complex induces transcription of CARM1 [ExTRI, TRRUST; PMID 19769987, 20462455]
REL+RELB complex induces transcription of CARM1 [ExTRI, TRRUST; PMID 19769987, 20462455]
NFKB1 (Nuclear factor NF-kappa-B p105 subunit) induces transcription of CARM1 [ARACNe-GTEx, TRRUST, DoRothEA confidence D; PMID 20462455]
hsa-miR-15a-5p targets the mRNA of CARM1 [miRTarBase; PMID 24530761]
hsa-miR-223-3p targets the mRNA of CARM1 [miRTarBase; PMID 24332853]
Phosphorylation at Ser447 by PRKACA [PhosphoSite]
Binding partners, no direction known: ESR1 [KEGG, Wang]; GRIP1 [BioGRID, HINT, Lit-BM-17, Wang; PMID 11983685, 17882261, 11997499]; NCOA2 [HINT, HPRD, Wang; PMID 16923966, 18511550, 10381882]; NCOA3 [Cui2007, HINT, IntAct, SPIKE, Wang; PMID 16923966, 16938873, 17043108, 18511550, 26267537, 15383283]; RARA [Cui2007, Wang]; RELA [BioGRID, HINT, HPRD; PMID 16497732, 15616592, 21483817]; RXRA [Cui2007, Wang]; SRCAP [HPRD, Lit-BM-17, SPIKE; PMID 14500758]

Intercellular roles and location: intracellular, receptor, transmembrane